dnaK
Escherichia coli, iPTMnet

Note: the organism is that of the substrates

Substrates (phosphorylation sites) (1):
- dnaK (chaperone protein DnaK): T199 (UniProt); PMID 1835085
